Relations of Homo sapiens COQ10A in Comparative Toxicogenomics Database, through Pathway Commons
Gene-to-gene relations here were derived automatically, often by joining two papers through a shared chemical. They need not mean that one gene acts on the other.

COQ10A is affected by 5-aza-2'-deoxycytidine [PMID 23300844]; CGP 52608 [PMID 28238834]; N-Nitrosopyrrolidine [PMID 32234424]; acrylamide [PMID 32763439]; benzo[a]pyrene [PMID 22316170, 32234424]; carbonyl cyanide p-trifluoromethoxyphenylhydrazone [PMID 21308897]; cisplatin [PMID 23300844, 27392435]; copper(II) sulfate [PMID 19549813]; cyclosporin A [PMID 20106945, 25562108]; doxorubicin [PMID 29803840]; hydrogen peroxide [PMID 21308897]; kojic acid [PMID 16595896]; paracetamol [PMID 25704631, 33387578]; perfluorononanoic acid [PMID 32588087]; tris(2-butoxyethyl) phosphate [PMID 29024780]; valproic acid [PMID 25979313, 29154799].
COQ10A is in a complex with RORA.